ZDB-PUB-200403-219
Organism: Danio rerio
Type: Gene Ontology causal activity model

Activities:
1. activity of etsrp [PMID 32231307]
   is causally upstream of or within endothelium development [PMID 32231307]

2. activity of fev [PMID 32231307]
   is causally upstream of or within endothelium development [PMID 32231307]

Gene products: etsrp, fev